LST1 (leukocyte specific transcript 1)
Signalling relations curated in SPIKE. Organism: Homo sapiens.

- Interacts with: CACTIN (Y2H) [PMID 17145710]; G2E3 (Y2H) [PMID 14667819]